PRAMEF7 (Homo sapiens): relations recorded in Comparative Toxicogenomics Database

PRAMEF7 is affected by Resveratrol [PMID 23557933]; aflatoxin B1 [PMID 27153756].